Relations of Homo sapiens ABHD12 in Comparative Toxicogenomics Database, through Pathway Commons
Gene-to-gene relations here were derived automatically, often by joining two papers through a shared chemical. They need not mean that one gene acts on the other.

ABHD12 has its expression controlled by NOG [PMID 27188386].
ABHD12 is affected by 17beta-estradiol [PMID 20660070]; Enterolactone [PMID 19167446]; Lactic Acid [PMID 30851411]; acrolein [PMID 32699268]; alpha-pinene [PMID 32699268]; atrazine [PMID 22378314]; cannabidiol [PMID 27918106]; coumestrol [PMID 19167446]; dorsomorphin [PMID 27188386]; formaldehyde [PMID 23649840]; ivermectin [PMID 32959892]; lead(0) [PMID 19921347]; methylarsonous acid [PMID 23487506]; nickel sulfate [PMID 22714537]; orlistat [PMID 18657971]; ozone [PMID 32699268]; paracetamol [PMID 22230336, 33387578]; phenylmercury acetate [PMID 26272509, 27188386]; progesterone [PMID 20660070]; ribonucleotide; sodium arsenite [PMID 22714537]; temozolomide [PMID 31758290]; valproic acid [PMID 17292431, 23179753, 24383497, 25192806, 25979313, 26272509 and 2 more]; volatile organic compound [PMID 32699268]; vorinostat [PMID 27188386].